RJW100
Type: synthetic organic

Targets:
Liver receptor homolog-1 [NR5A2] (agonist; pEC50 6.6; human; PMID 21391689)
Liver receptor homolog-1 [NR5A2] (agonist; pEC50 5.8; human; PMID 31419141)
Steroidogenic factor 1 [NR5A1] (agonist; pEC50 7.5; human; PMID 21391689)